Pathway: pentose phosphate pathway
Organism: Roseiflexus castenholzii (strain DSM 13941 / HLO8)

Class: Carbohydrate degradation

Sub-pathway: D-ribose 5-phosphate from D-ribulose 5-phosphate (non-oxidative stage)
Step 1 of 1: Ribose-5-phosphate isomerase A, gene rpiA (Rcas_2980), UniProt A7NNA4, EC 5.3.1.6
  aldehydo-D-ribose 5-phosphate = D-ribulose 5-phosphate [RHEA:14657]
  Evidence for the pathway: by sequence model

Sub-pathway: D-glyceraldehyde 3-phosphate and beta-D-fructose 6-phosphate from D-ribose 5-phosphate and D-xylulose 5-phosphate (non-oxidative stage)
Step 2 of 3: Transaldolase, gene tal (Rcas_0417), UniProt A7NGG1, EC 2.2.1.2
  D-sedoheptulose 7-phosphate + D-glyceraldehyde 3-phosphate = D-erythrose 4-phosphate + beta-D-fructose 6-phosphate [RHEA:17053]
  Location: Cytoplasm
  Function: Transaldolase involved in the non-oxidative phase in the pentose phosphate pathway. Catalyzes the reversible conversion of sedoheptulose-7-phosphate and D-glyceraldehyde 3-phosphate into erythrose-4-phosphate and beta-D-fructose 6-phosphate. Transaldolase is important for the balance of metabolites in the pentose-phosphate pathway.
  Evidence for the pathway: by sequence model
